Pathway figure: T3SS expression in mutants of the TCA cycle and glyoxylate shunt pathway
Paper: Type III secretion system expression in oxygen-limited Pseudomonas aeruginosa cultures is stimulated by isocitrate lyase activity. Jade C. S. Chung, et al. Open Biol. 2013 Jan;3(1):120131. PMC3603453, F1

Caption: T3SS expression in mutants of the TCA cycle and glyoxylate shunt pathway. (a) Diagram depicting the TCA cycle and glyoxylate shunt pathway. (b) Western blot analysis of PcrV expression in oxygen-limited planktonic cultures of P. aeruginosa PAO1 and the indicated TCA or glyoxylate cycle mutants (sampled at the exponential (PE; 12 h post-inoculation) and stationary (PS; 30 h post-inoculation) phases of growth). Note that as the aceE mutant had a growth defect, PE and PS samples were collected at 24 and 48 h post-inoculation, respectively.
